# tryptophan oxidase VioA
KEGG ortholog K20086
Symbol: vioA
EC: 1.4.3.-

## Reactions catalysed
- L-Tryptophan + Oxygen <=> IPA imine + Hydrogen peroxide (R11119)

## Pathways
- Staurosporine biosynthesis (map00404)
- Metabolic pathways (map01100)
- Biosynthesis of secondary metabolites (map01110)
- Quorum sensing (map02024)

## Modules
- Violacein biosynthesis, tryptophan => violacein (M00808)

## Cross-references
- COG: COG3349

## References
- Kameya M et al. Selective tryptophan determination using tryptophan oxidases involved in bis-indole antibiotic biosynthesis. Anal Biochem 438:124-32 (2013) doi:10.1016/j.ab.2013.03.024
